FIT1 (SGD:S000002942)
GO-CAM causal activity model. Organism: Saccharomyces cerevisiae S288C.

Annotated activities:
- FIT1 has no recorded molecular function [no data found: GO_REF:0000015]
- FIT1 acts in siderophore transport [direct assay: PMID 12196168]
Other statements:
- FIT1 (located in cell periphery) [high throughput direct assay: PMID 26928762]
- FIT1 (located in fungal-type cell wall) [direct assay: PMID 10383953]